A KEGG ortholog group

## Functional classification
  KEGG Orthology (KO) > Brite Hierarchies > Protein families: signaling and cellular processes > Secretion system
  Secretion system > Type VI secretion system > Imp/Vas secretion system related proteins

This ortholog is type VI secretion system protein ImpD.
KEGG ortholog K11899
Symbol: impD

## References
  Filloux A et al. The bacterial type VI secretion machine: yet another player for protein transport across membranes. Microbiology 154:1570-83 (2008) doi:10.1099/mic.0.2008/016840-0
  Coulthurst SJ. The Type VI secretion system - a widespread and versatile cell targeting system. Res Microbiol 164:640-54 (2013) doi:10.1016/j.resmic.2013.03.017
